Left side:
- 1,2-dihexadecanoyl-sn-glycero-3-phosphocholine: CHEBI:72999; formula C40H80NO8P, charge 0; SMILES CCCCCCCCCCCCCCCC(=O)OC[C@H](COP(=O)([O-])OCC[N+](C)(C)C)OC(=O)CCCCCCCCCCCCCCC
- H2O [water]: CHEBI:15377; formula H2O, charge 0; SMILES O
Right side:
- 2-hexadecanoyl-sn-glycero-3-phosphocholine [2-palmitoyl-sn-glycero-3-phosphocholine]: CHEBI:76078; formula C24H50NO7P, charge 0; SMILES CCCCCCCCCCCCCCCC(=O)O[C@H](CO)COP(=O)([O-])OCC[N+](C)(C)C
- hexadecanoate: CHEBI:7896; formula C16H31O2, charge -1; SMILES CCCCCCCCCCCCCCCC(=O)[O-]
- H(+) [hydron]: CHEBI:15378; formula H, charge 1; SMILES [H+]
Reaction SMILES (left to right): CCCCCCCCCCCCCCCC(=O)OC[C@H](COP(=O)([O-])OCC[N+](C)(C)C)OC(=O)CCCCCCCCCCCCCCC.[H]O[H]>>CCCCCCCCCCCCCCCC(=O)O[C@H](CO)COP(=O)([O-])OCC[N+](C)(C)C.CCCCCCCCCCCCCCCC(=O)[O-].[H+]
Status: approved, chemically balanced.

Enzymes curated in Swiss-Prot (18 proteins, 8 organisms):
- Arabidopsis thaliana (Mouse-ear cress): DALL3, Phospholipase A1-Igamma2, chloroplastic (Q3EBR6; physiological direction left-to-right; experimental; PMID:19527719); DALL4, Phospholipase A1-Igamma1, chloroplastic (Q941F1; physiological direction left-to-right; experimental; PMID:19527719); DALL2, Phospholipase A1-Igamma3, chloroplastic (Q9C8J6; physiological direction left-to-right; experimental; PMID:19527719)
- Homo sapiens (Human): PLAAT3, Phospholipase A and acyltransferase 3 (P53816; physiological direction left-to-right; experimental; PMID:19615464); PLA2G15, Lysosomal phospholipase A and acyltransferase (Q8NCC3; physiological direction left-to-right; by similarity); PLAAT1, Phospholipase A and acyltransferase 1 (Q9HDD0; physiological direction left-to-right; experimental; PMID:21880860); PLAAT2, Phospholipase A and acyltransferase 2 (Q9NWW9; physiological direction left-to-right; experimental; PMID:19615464); PLAAT4, Phospholipase A and acyltransferase 4 (Q9UL19; physiological direction left-to-right; experimental; PMID:19615464)
- Rattus norvegicus (Rat): Plaat1, Phospholipase A and acyltransferase 1 (D2KX21; physiological direction left-to-right; by similarity); Plaat3, Phospholipase A and acyltransferase 3 (P53817; physiological direction left-to-right; experimental; PMID:19047760); Pla2g15, Lysosomal phospholipase A and acyltransferase (Q675A5; physiological direction left-to-right; experimental; PMID:15294901)
- Bos taurus (Bovine): PLA2G15, Lysosomal phospholipase A and acyltransferase (Q8WMP9; physiological direction left-to-right; by similarity)
- Canis lupus familiaris (Dog) (Canis familiaris): PLA2G15, Lysosomal phospholipase A and acyltransferase (Q6XPZ3; physiological direction left-to-right; by similarity)
- Danio rerio (Zebrafish) (Brachydanio rerio): plaat1, Phospholipase A and acyltransferase 1 (A0A0R4IY06; physiological direction left-to-right; by similarity)
- Mus musculus (Mouse): Plaat3, Phospholipase A and acyltransferase 3 (Q8R3U1; physiological direction left-to-right; by similarity); Pla2g15, Lysosomal phospholipase A and acyltransferase (Q8VEB4; physiological direction left-to-right; by similarity); Plaat1, Phospholipase A and acyltransferase 1 (Q9QZU4; physiological direction left-to-right; by similarity)
- Pongo abelii (Sumatran orangutan) (Pongo pygmaeus abelii): PLAAT3, Phospholipase A and acyltransferase 3 (Q5R611; physiological direction left-to-right; by similarity)

Literature: PMID:15294901, PMID:7074125, PMID:19527719, PMID:1531641, PMID:21880860, PMID:19047760, PMID:19615464

These participants make up RHEA:40487: 1,2-dihexadecanoyl-sn-glycero-3-phosphocholine + H2O = 2-hexadecanoyl-sn-glycero-3-phosphocholine + hexadecanoate + H(+)
Gene Ontology function: GO:0008970 glycerophospholipid phospholipase A1 activity
Specific form of: a 1,2-diacyl-sn-glycero-3-phosphocholine + H2O = a 2-acyl-sn-glycero-3-phosphocholine + a fatty acid + H(+) (RHEA:18689); 1,2-dihexadecanoyl-sn-glycero-3-phosphocholine + H2O = hexadecanoyl-sn-glycero-3-phosphocholine + hexadecanoate + H(+) (RHEA:41384)
